Cntn2 (MGI:MGI:104518)
GO-CAM causal activity model. Organism: Mus musculus.

Annotated activities:
- Cntn2 has carbohydrate binding [PMID 19458237]
- Cntn2 has cell adhesion mediator activity; part of regulation of cell morphogenesis [PMID 18650339]
- Cntn2 acts causally upstream of or within central nervous system myelination (occurs in optic nerve) [PMID 18650339]
- Cntn2 acts causally upstream of or within protein localization to juxtaparanode region of axon (occurs in hippocampus; occurs in CNS neuron (sensu Vertebrata); primary input Cntnap2) [PMID 18760366]
- Cntn2 acts causally upstream of or within axonal fasciculation (occurs in retina; occurs in retinal ganglion cell) [PMID 18650339]
- Cntn2 acts causally upstream of or within positive regulation of adenosine receptor signaling pathway [PMID 11178983]
- Cntn2 acts causally upstream of or within protein localization to juxtaparanode region of axon (occurs in cerebellum; occurs in CNS neuron (sensu Vertebrata); primary input Cntnap2) [PMID 20962216]
- Cntn2 acts causally upstream of or within regulation of axon diameter [PMID 18650339]
- Cntn2 acts causally upstream of or within microtubule cytoskeleton organization (occurs in neuron; occurs in optic nerve) [PMID 18650339]
- Cntn2 acts causally upstream of or within protein localization to juxtaparanode region of axon (occurs in retrohippocampal cortex; occurs in CNS neuron (sensu Vertebrata); primary input Cntnap2) [PMID 20962216]
- Cntn2 acts causally upstream of or within protein localization to juxtaparanode region of axon (occurs in CNS neuron (sensu Vertebrata); occurs in main olfactory bulb; primary input Kcna2) [PMID 20962216]
- Cntn2 acts causally upstream of or within learning [PMID 18760366]
- Cntn2 acts causally upstream of or within protein localization to juxtaparanode region of axon (occurs in hippocampus; occurs in CNS neuron (sensu Vertebrata); primary input Kcna2) [PMID 20962216]
- Cntn2 acts causally upstream of or within microtubule cytoskeleton organization (occurs in optic nerve; occurs in neuron) [PMID 18650339]
- Cntn2 acts causally upstream of or within receptor internalization (occurs in spinal cord; occurs in afferent neuron; primary input L1cam) [PMID 18550718]
- Cntn2 acts causally upstream of or within neuron migration (occurs in hindbrain; results in movement of CNS neuron (sensu Vertebrata)) [PMID 11807022]
- Cntn2 acts causally upstream of or within protein localization to juxtaparanode region of axon (occurs in CNS neuron (sensu Vertebrata); occurs in hippocampus; primary input Kcna1) [PMID 20962216]
- Cntn2 acts causally upstream of or within positive regulation of protein processing [PMID 18278038]
- Cntn2 acts causally upstream of or within protein localization to juxtaparanode region of axon (occurs in CNS neuron (sensu Vertebrata); occurs in main olfactory bulb; primary input Kcna1) [PMID 18760366]
- Cntn2 acts causally upstream of or within receptor internalization (occurs in afferent neuron; occurs in spinal cord; primary input Nrp1) [PMID 18550718]
- Cntn2 acts causally upstream of or within regulation of astrocyte differentiation (occurs in optic nerve) [PMID 18650339]
- Cntn2 acts causally upstream of or within adult walking behavior [PMID 18760366]
- Cntn2 acts causally upstream of or within protein localization to juxtaparanode region of axon (occurs in retrohippocampal cortex; occurs in CNS neuron (sensu Vertebrata); primary input Kcna1) [PMID 20962216]
- Cntn2 acts causally upstream of or within regulation of neuronal synaptic plasticity (occurs in hippocampus) [PMID 11178983]
- Cntn2 acts causally upstream of or within protein localization to juxtaparanode region of axon (occurs in retrohippocampal cortex; occurs in CNS neuron (sensu Vertebrata); primary input Kcna2) [PMID 20962216]
- Cntn2 acts causally upstream of or within neuron projection development (occurs in cerebellum; occurs in neuron) [PMID 19458237]
- Cntn2 acts causally upstream of or within cerebral cortex GABAergic interneuron migration (occurs in cerebral cortex; results in movement of GABAergic neuron) [PMID 11714688]
- Cntn2 acts causally upstream of or within negative regulation of neuron differentiation (occurs in telencephalon ventricular layer) [PMID 18278038]
- Cntn2 acts causally upstream of or within protein localization to juxtaparanode region of axon (occurs in CNS neuron (sensu Vertebrata); occurs in cerebellum; primary input Kcna2) [PMID 18760366]
- Cntn2 acts causally upstream of or within axon guidance (occurs in spinal cord) [PMID 18550718]
- Cntn2 acts causally upstream of or within neuron projection development (occurs in neuron; occurs in dorsal root ganglion) [PMID 19458237]
- Cntn2 acts causally upstream of or within protein localization to juxtaparanode region of axon (occurs in neuron; occurs in sciatic nerve; primary input Dlg2) [PMID 19109503]
- Cntn2 acts causally upstream of or within protein localization to juxtaparanode region of axon (occurs in main olfactory bulb; occurs in CNS neuron (sensu Vertebrata); primary input Cntnap2) [PMID 18760366]
- Cntn2 acts causally upstream of or within protein localization to juxtaparanode region of axon (occurs in neuron; occurs in sciatic nerve; primary input Dlg4) [PMID 19109503]
- Cntn2 acts causally upstream of or within neuron migration [PMID 16225856]
- Cntn2 acts causally upstream of or within protein localization to juxtaparanode region of axon (occurs in cerebellum; occurs in CNS neuron (sensu Vertebrata); primary input Kcna1) [PMID 20962216]
- Cntn2 has obsolete protein self-association; input Cntn2 [PMID 18550718]
- Cntn2 has protein binding; input Kcna2; occurs in glial cell [PMID 20962216]
- Cntn2 has protein binding; input Cd24a [PMID 19458237]
- Cntn2 has protein binding; input L1cam [PMID 18550718]
- Cntn2 has protein binding; input App [PMID 19029034]
- Cntn2 has protein binding; input Cntnap2; occurs in glial cell [PMID 20962216]
Other statements:
- CNS neuron (sensu Vertebrata)
- Cntn2 (located in axon (part of CNS neuron (sensu Vertebrata); part of future hindbrain)) [PMID 8089271]
- Cntn2 (located in axon (part of CNS neuron (sensu Vertebrata); part of medial habenular nucleus)) [PMID 8089271]
- Cntn2 (located in axon (part of CNS neuron (sensu Vertebrata); part of medulla oblongata)) [PMID 8089271]
- Cntn2 (located in axon (part of CNS neuron (sensu Vertebrata); part of metencephalon basal plate)) [PMID 8089271]
- Cntn2 (located in axon (part of CNS neuron (sensu Vertebrata); part of olfactory nerve)) [PMID 8089271]
- Cntn2 (located in axon (part of CNS neuron (sensu Vertebrata); part of trigeminal nerve)) [PMID 8089271]
- Cntn2 (located in axon (part of cerebellum primordium; part of CNS neuron (sensu Vertebrata))) [PMID 8089271]
- Cntn2 (located in axon (part of cerebellum; part of CNS neuron (sensu Vertebrata))) [PMID 8089271]
- Cntn2 (located in axon (part of cerebral cortex mantle layer; part of CNS neuron (sensu Vertebrata))) [PMID 8089271]
- Cntn2 (located in axon (part of cerebral cortex; part of CNS neuron (sensu Vertebrata))) [PMID 8089271]
- Cntn2 (located in axon (part of cerebral internal capsule; part of CNS neuron (sensu Vertebrata))) [PMID 8089271]
- Cntn2 (located in axon (part of commissural neuron)) [PMID 17086203]
- Cntn2 (located in axon (part of cranial ganglion; part of CNS neuron (sensu Vertebrata))) [PMID 8089271]
- Cntn2 (located in axon (part of cranial nerve; part of CNS neuron (sensu Vertebrata))) [PMID 8089271]
- Cntn2 (located in axon (part of dorsal root ganglion; part of neuron)) [PMID 8089271]
- Cntn2 (located in axon (part of hippocampus; part of CNS neuron (sensu Vertebrata))) [PMID 8089271]
- Cntn2 (located in axon (part of inferior colliculus; part of CNS neuron (sensu Vertebrata))) [PMID 8089271]
- Cntn2 (located in axon (part of motor neuron; part of future spinal cord)) [PMID 8089271]
- Cntn2 (located in axon (part of neuron; part of auricular nerve)) [PMID 8089271]
- Cntn2 (located in axon (part of neuron; part of nasal pit)) [PMID 8089271]
- Cntn2 (located in axon (part of neuron; part of olfactory epithelium)) [PMID 8089271]
- Cntn2 (located in axon (part of neuron; part of spinal cord)) [PMID 8089271]
- Cntn2 (located in axon (part of neuron; part of spinal nerve)) [PMID 8089271]
- Cntn2 (located in axon (part of neuron; part of tail segmental spinal nerve)) [PMID 8089271]
- Cntn2 (located in axon (part of optic nerve; part of CNS neuron (sensu Vertebrata))) [PMID 8089271]
- Cntn2 (located in axon (part of optic nerve; part of neuron)) [PMID 18650339]
- Cntn2 (located in axon (part of retina nerve fiber layer; part of CNS neuron (sensu Vertebrata))) [PMID 8089271]
- Cntn2 (located in axon (part of retina; part of neuron)) [PMID 8089271]
- Cntn2 (located in axon (part of spinal cord; part of motor neuron)) [PMID 8089271]
- Cntn2 (located in axon (part of superior colliculus; part of CNS neuron (sensu Vertebrata))) [PMID 8089271]
- Cntn2 (located in axon (part of telencephalon; part of CNS neuron (sensu Vertebrata))) [PMID 8089271]
- Cntn2 (located in axon) [PMID 15964824]
- Cntn2 (located in cell surface (part of CNS neuron (sensu Vertebrata); part of cerebellum)) [PMID 8089271]
- Cntn2 (located in cell surface (part of CNS neuron (sensu Vertebrata); part of cerebral cortex)) [PMID 8089271]
- Cntn2 (located in cell surface (part of CNS neuron (sensu Vertebrata); part of cranial nerve)) [PMID 8089271]
- Cntn2 (located in cell surface (part of CNS neuron (sensu Vertebrata); part of hippocampus)) [PMID 8089271]
- Cntn2 (located in cell surface (part of CNS neuron (sensu Vertebrata); part of inferior colliculus)) [PMID 8089271]
- Cntn2 (located in cell surface (part of CNS neuron (sensu Vertebrata); part of metencephalon basal plate)) [PMID 8089271]
- Cntn2 (located in cell surface (part of CNS neuron (sensu Vertebrata); part of trigeminal nerve)) [PMID 8089271]
- Cntn2 (located in cell surface (part of auricular nerve; part of neuron)) [PMID 8089271]
- Cntn2 (located in cell surface (part of cerebellum primordium; part of CNS neuron (sensu Vertebrata))) [PMID 8089271]
- Cntn2 (located in cell surface (part of cerebral cortex mantle layer; part of CNS neuron (sensu Vertebrata))) [PMID 8089271]
- Cntn2 (located in cell surface (part of cerebral internal capsule; part of CNS neuron (sensu Vertebrata))) [PMID 8089271]
- Cntn2 (located in cell surface (part of commissural neuron)) [PMID 17086203]
- Cntn2 (located in cell surface (part of cranial ganglion; part of CNS neuron (sensu Vertebrata))) [PMID 8089271]
- Cntn2 (located in cell surface (part of dorsal root ganglion; part of neuron)) [PMID 8089271]
- Cntn2 (located in cell surface (part of future hindbrain; part of CNS neuron (sensu Vertebrata))) [PMID 8089271]
- Cntn2 (located in cell surface (part of medial habenular nucleus; part of CNS neuron (sensu Vertebrata))) [PMID 8089271]
- Cntn2 (located in cell surface (part of medulla oblongata; part of CNS neuron (sensu Vertebrata))) [PMID 8089271]
- Cntn2 (located in cell surface (part of motor neuron; part of future spinal cord)) [PMID 8089271]
- Cntn2 (located in cell surface (part of nasal pit; part of neuron)) [PMID 8089271]
- Cntn2 (located in cell surface (part of olfactory epithelium; part of neuron)) [PMID 8089271]
- Cntn2 (located in cell surface (part of olfactory nerve; part of CNS neuron (sensu Vertebrata))) [PMID 8089271]
- Cntn2 (located in cell surface (part of optic nerve; part of CNS neuron (sensu Vertebrata))) [PMID 8089271]
- Cntn2 (located in cell surface (part of retina nerve fiber layer; part of CNS neuron (sensu Vertebrata))) [PMID 8089271]
- Cntn2 (located in cell surface (part of retina; part of neuron)) [PMID 8089271]
- Cntn2 (located in cell surface (part of spinal cord; part of motor neuron)) [PMID 8089271]
- Cntn2 (located in cell surface (part of spinal cord; part of neuron)) [PMID 8089271]
- Cntn2 (located in cell surface (part of spinal nerve; part of neuron)) [PMID 8089271]
- Cntn2 (located in cell surface (part of superior colliculus; part of CNS neuron (sensu Vertebrata))) [PMID 8089271]
- Cntn2 (located in cell surface (part of tail segmental spinal nerve; part of neuron)) [PMID 8089271]
- Cntn2 (located in cell surface (part of telencephalon; part of CNS neuron (sensu Vertebrata))) [PMID 8089271]
- Cntn2 (located in neuron projection (part of neural retina; part of retinal ganglion cell)) [PMID 18650339]
- Cntn2 (located in neuron projection (part of retina; part of retinal ganglion cell)) [PMID 18650339]
- Cntn2 (located in neuronal cell body) [PMID 8089271]
- neuron projection development (occurs in cerebellum) [PMID 19458237]
- neuron projection development (occurs in dorsal root ganglion) [PMID 19458237]
- protein localization to juxtaparanode region of axon (occurs in cerebellum) [PMID 18760366]
- protein localization to juxtaparanode region of axon (occurs in cerebellum) [PMID 20962216]
- protein localization to juxtaparanode region of axon (occurs in hippocampus) [PMID 18760366]
- protein localization to juxtaparanode region of axon (occurs in hippocampus) [PMID 20962216]
- protein localization to juxtaparanode region of axon (occurs in main olfactory bulb) [PMID 18760366]
- protein localization to juxtaparanode region of axon (occurs in main olfactory bulb) [PMID 20962216]
- protein localization to juxtaparanode region of axon (occurs in retrohippocampal cortex) [PMID 18760366]